A drug group

The drug group described above: Volanesorsen
KEGG drug group DG03070

## Members
* D11648  Volanesorsen (USAN/INN)
* D11650  Volanesorsen sodium (USAN)

## Comment
* ATC code: C10AX18
